AMP biosynthesis via de novo pathway in Halalkalibacterium halodurans (strain ATCC BAA-125 / DSM 18197 / FERM 7344 / JCM 9153 / C-125) (Bacillus halodurans)

Class: Purine metabolism

Sub-pathway: AMP from IMP
Step 1 of 2: Adenylosuccinate synthetase, gene purA (BH4028), UniProt Q9K5R0, EC 6.3.4.4
  IMP + L-aspartate + GTP = N(6)-(1,2-dicarboxyethyl)-AMP + GDP + phosphate + 2 H(+) [RHEA:15753]
  Cofactors: Mg(2+)
  Location: Cytoplasm
  Evidence for the pathway: by sequence model
